Organism: Mus musculus
Source: PhosphoSitePlus regulatory sites

Modified sites with a known effect (1):
- Y1220 phosphorylation: FCISDVIyENVSKS_ | function: molecular association, regulation; phosphorylation | process: cytoskeletal reorganization; signaling pathway regulation | protein binding: GRB2 (induced); Fyn (induced) | note: ; Y399F mutation reduces PRPRO ability to dephosphorylate Src Y527 | PMID 20398064; 30622194

Protein: Ptpro (protein tyrosine phosphatase receptor type O)
Protein type: EC 3.1.3.48; Membrane protein, integral; Motility/polarity/chemotaxis; PHOSPHATASE; Receptor protein phosphatase, tyrosine
UniProt: E9Q612
